Variant: RAB11B mutation
KEGG variant 9230v1, Homo sapiens
Type: Loss of function
Gene: RAB11B  ras-related protein Rab-11B

[Variations]
mutations; OmimVar: 604198

[Networks]
Cytoskeleton in neurons (nt06541)

[Diseases]
Neurodevelopmental disorder with ataxic gait, absent speech, and decreased cortical white matter (H02863)

[References]
Lamers IJC et al. Recurrent De Novo Mutations Disturbing the GTP/GDP Binding Pocket of RAB11B Cause Intellectual Disability and a Distinctive Brain Phenotype. Am J Hum Genet 101:824-832 (2017) doi:10.1016/j.ajhg.2017.09.015
